Trem1: innate immunity interactions
Curated in InnateDB. Organism: Mus musculus.

- Fos physically interacts with Trem1 (physical interaction; Fos as Transcription Factor; Trem1 dna). anti bait coimmunoprecipitation, macrophage, hematopoietic system, PMID 17634956
- Rela physically interacts with Trem1 (physical interaction; Rela as Transcriptional Activator; Trem1 dna). chromatin immunoprecipitation assays, macrophage, hematopoietic system, PMID 17634956
- Trem1 physically interacts with Sfpi1 (physical interaction; Sfpi1 as Transcription Factor; Trem1 dna). chromatin immunoprecipitation assays, macrophage, hematopoietic cell, PMID 17634956